# LiuR regulon

Organism: Polaromonas sp. JS666
Source: RegPrecise 3
Regulator type: Transcription factor
Regulation mode: repressor
Size: 13 genes in 5 operons
Method: comparative genomics reconstruction; positions are relative to the first gene's start codon

Regulated operons:
Operon liuR
  Site: TTTGACGTTTACGTAAAC at -111 (score 6.3)
  liuR (Bpro_4192): Predicted transcriptional regulator LiuR of leucine degradation pathway, MerR family
Operon paaI-liuA-cah-aceK-ivdA-Bpro_4186-ivdC
  Sites: ATTGACGTTTACGTAAAC at -135 (score 6.6); GTTTACGTAAACGTCAAT at -129 (score 5.3)
  paaI (Bpro_4191): Phenylacetic acid degradation protein paaI
  liuA (Bpro_4190): Isovaleryl-CoA dehydrogenase (EC 1.3.99.10); Acyl-CoA dehydrogenase, short-chain specific (EC 1.3.99.2)
  cah (Bpro_4189): Carbonic anhydrase (EC 4.2.1.1)
  aceK (Bpro_4188): Isocitrate dehydrogenase phosphatase (EC 2.7.11.5)/kinase (EC 3.1.3.-)
  ivdA (Bpro_4187): Acetyl-CoA C-acyltransferase (EC 2.3.1.16)
  Bpro_4186: Dehydrogenases with different specificities (related to short-chain alcohol dehydrogenases)
  ivdC (Bpro_4185): Isovaleryl-CoA dehydrogenase (EC 1.3.99.10); Acyl-CoA dehydrogenase, short-chain specific (EC 1.3.99.2)
Operon mcm
  Sites: ATTGACGTTTACGTAAAC at -47 (score 6.6); GTTTACGTAAACGTCAAC at -41 (score 5.7)
  mcm (Bpro_4054): Methylmalonyl-CoA mutase (EC 5.4.99.2)
Operon etfB-etfA-acdH
  Sites: GCTTACGTTTACGTCAAC at -46 (score 5.6); GTTTACGTCAACGTCAAT at -40 (score 5.1)
  etfB (Bpro_3143): Electron transfer flavoprotein, beta subunit
  etfA (Bpro_3142): Electron transfer flavoprotein, alpha subunit
  acdH (Bpro_3141): Acyl-CoA dehydrogenase (EC 1.3.99.3)
Operon paaH
  Sites: ATTGACGTTTACGTCAAC at -69 (score 6.4); GTTTACGTCAACGTCAAC at -63 (score 5.5)
  paaH (Bpro_3093): 3-hydroxyacyl-CoA dehydrogenase

Biological process: Branched-chain amino acid degradation
Regulator family: MerR
Regulator locus tag: Bpro_4192
Regulog: LiuR - Comamonadaceae
